Organism: Brucella ovis (strain ATCC 25840 / 63/290 / NCTC 10512)

Member: Glycerol-3-phosphate dehydrogenase [NAD(P)+], gene gpsA (BOV_1817), UniProt A5VSL7, EC 1.1.1.94
  dihydroxyacetone phosphate + NADH + H(+) => sn-glycerol 3-phosphate + NAD(+) [RHEA:11092]
  dihydroxyacetone phosphate + NADPH + H(+) => sn-glycerol 3-phosphate + NADP(+) [RHEA:11096]
  Location: Cytoplasm
  Function: Catalyzes the reduction of the glycolytic intermediate dihydroxyacetone phosphate (DHAP) to sn-glycerol 3-phosphate (G3P), the key precursor for phospholipid synthesis.
  Evidence for the pathway: by sequence model

Pathway: glycerophospholipid metabolism (membrane lipid metabolism) in Brucella ovis (strain ATCC 25840 / 63/290 / NCTC 10512).
